Schematic diagram of estrogen receptor (ER) signaling
Molecular mechanisms regulating the hormone sensitivity of breast cancer. Eriko Tokunaga, et al. Cancer Sci. 2014 Nov;105(11):1377-1383. PMC4462367, F1

A schematic diagram of estrogen receptor (ER) signaling. Estrogen (E)-bound ER binds to DNA sequences in the promoter regions of target genes at estrogen response elements (ERE) and works as a transcription factor in the nucleus. The ER can also bind to other transcription factors, such as activator protein-1 (AP-1) and specificity protein-1 (SP-1) at their specific sites on DNA. The ER signaling pathway is also regulated by membrane receptor tyrosine kinases (RTK). These RTK activate signaling pathways such as the PI3K/Akt pathway and the mitogen-activated protein kinase (MAPK) pathway that eventually result in phosphorylation of ER, leading to ER activation.

Possible Homo sapiens genes, matched automatically to the figure's text: PTEN, MTOR, SP1
